2-hydroxypropyl-CoM lyase
Rhea reaction RHEA:20904

Enzyme classification: EC 4.4.1.23, 2-hydroxypropyl-CoM lyase
Equation: (S)-2-hydroxypropyl-coenzyme M = (S)-1,2-epoxypropane + coenzyme M
Left side:
- (S)-2-hydroxypropyl-coenzyme M [(S)-2-hydroxypropyl-CoM(1−)]: CHEBI:58430; formula C5H11O4S2, charge -1; SMILES C[C@H](O)CSCCS(=O)(=O)[O-]
Right side:
- (S)-1,2-epoxypropane: CHEBI:28982; formula C3H6O, charge 0; SMILES C[C@H]1CO1
- coenzyme M [coenzyme M(1−)]: CHEBI:58319; formula C2H5O3S2, charge -1; SMILES O=S(=O)([O-])CCS
Reaction SMILES (left to right): C[C@H](O)CSCCS(=O)(=O)[O-]>>[H][C@]1(C)CO1.O=S(=O)([O-])CCS
Status: approved, chemically balanced.
Gene Ontology function: GO:0050555 2-hydroxypropyl-CoM lyase activity
Cross-references: MetaCyc RXN-8805; KEGG R05762

Enzymes curated in Swiss-Prot (1 proteins, 1 organisms):
- Xanthobacter versatilis: xecA1, 2-hydroxypropyl-CoM lyase (Q56837; physiological direction right-to-left; experimental; PMID:10411892)

Literature: PMID:10411892, PMID:12949106, PMID:11939797
